Complex: AURKA-INPP5E complex
Species: Homo sapiens
Database: CORUM
Functions: cilium; phosphatidylinositol-mediated signaling; cilium disassembly
Cell line: HEK293 cells
Purification: coimmunoprecipitation
Reference: PMID 25395580

Subunits (2):
- AURKA (aurora kinase A): Aurora kinase A
- INPP5E (inositol polyphosphate-5-phosphatase E): Phosphatidylinositol polyphosphate 5-phosphatase type IV
